Organism: Escherichia coli K-12 MG1655
General function: translation
Specific function: One of two assembly initiator proteins for the 30S subunit, it binds directly to 16S rRNA where it nucleates assembly of the body of the 30S subunit.With S5 and S12 plays an important role in translational accuracy; many suppressors of streptomycin-dependent mutants of protein S12 are found in this protein, some but not all of which decrease translational accuracy (ram, ribosomal ambiguity mutations).Plays a role in mRNA unwinding by the ribosome, possibly by forming part of a processivity clamp.Protein S4 is also a translational repressor protein, it controls the translation of the alpha-operon (which codes for S13, S11, S4, RNA polymerase alpha subunit, and L17) by binding to its mRNA.Also functions as a rho-dependent antiterminator of rRNA transcription, increasing the synthesis of rRNA under conditions of excess protein, allowing a more rapid return to homeostasis. Binds directly to RNA polymerase.

Gene Ontology:
Function: cytosolic small ribosomal subunit; DNA-templated transcription, termination; mRNA 5'-UTR binding; negative regulation of translational initiation; positive regulation of translational fidelity; response to antibiotic; rRNA binding; structural constituent of ribosome; transcription antitermination; translation; translation repressor activity, nucleic acid binding

Protein: 30S ribosomal protein S4 (rpsD, b3296, UniProt P0A7V8)